Type: protein family
Organism: Homo sapiens

Targets:
- [this protein family] up-regulates the activity of HIF-1 complex (complex) by binding. PMID 21620138
- [this protein family] up-regulates the quantity of pyruvate (small molecule) by chemical modification. PMID 15996096
- [this protein family] down-regulates the quantity of phosphonatoenolpyruvate (small molecule) by chemical modification. PMID 15996096
- [this protein family] up-regulates the activity of STAT3 by phosphorylation. PMID 22306293
- [this protein family] up-regulates STAT3 by phosphorylation at Tyr705. PMID 22306293

Regulator: PK
Identifier: SIGNOR-PF80
Members: PKM, PKLR